Relations of Homo sapiens ATP5F1A in PathBank, through Pathway Commons
Pathway Commons derived these pairs by rule from the database's reactions. Any PMIDs belong to those reactions, and may not test the pair.

ATP5F1A catalyses a step that follows the step catalysed by GALK1; GCK.
ATP5F1A catalyses a step that precedes the step catalysed by ACLY; GALK1; GCK; MAT2A; MAT2B; QARS1.